Iqgap1-Cdc42-Ctnnb1-Cdh2 complex
Organism: Rattus norvegicus
Source: CORUM 5.0

Subunits:
1. Cdc42
2. Cdh2
3. Ctnnb1
4. Iqgap1